(2S,3R)-2-[(2-aminophenyl)amino]-3-carboxy-3-hydroxypropanoate (cpd32038) in ModelSEED biochemistry

formula C10H10N2O5, charge -2, mass 238.199; SMILES Nc1ccccc1N[C@H](C(=O)[O-])[C@@H](O)C(=O)[O-]; InChIKey OQWVUTOBHZSTIG-JGVFFNPUSA-L

MetaCyc CPD-18537

Formed in:
- H2O + FAD + (2S,3R)-4-(2-aminophenyl)-2-amino-3-hydroxy-4-oxobutanoate <=> 2 H+ + FADH2 + (2S,3R)-2-[(2-aminophenyl)amino]-3-carboxy-3-hydroxypropanoate (rxn47935, EC 2.6.99.-)
Consumed in:
- NAD + (2S,3R)-2-[(2-aminophenyl)amino]-3-carboxy-3-hydroxypropanoate <=> NADH + H+ + (2S,3R)-2-[(2-aminophenyl)amino]-3-carboxy-3-oxopropanoate (rxn46154)